Text mining of the figure suggests these Homo sapiens genes: HGF, IGF1, MSX2

Caption: Role of the TGF-β family in mammary gland development and maturation. (A) Morphogenesis of a ductal tree in the mammary gland proceeds with epithelial cell proliferation, which is inhibited by TGF-β1, TGF-β3, and activins (TGF-β2 is not well-expressed during breast morphogenesis), by blocking hepatocyte growth factor (HGF), growth hormone (GH), estrogen (ES), and insulin-like growth factor 1 (IGF-1) expression and activities. TGF-β1, TGF-β3, and activins also block differentiation in ductal trees by inhibiting the actions of progesterone and prolactin, thus repressing colostrum production. These TGF-β members induce apoptosis during involution by inhibiting the survival signals provided by progesterone and prolactin. (B) Bone morphogenetic proteins (BMPs) play an opposite role to TGF-β by promoting mammary epithelial cell proliferation through induction of HGF, GH, ES, and IGF-1 expression. BMPs also promote lactation by inducing progesterone and prolactin expression and signaling, which lead to terminal differentiation. The role of BMPs during involution is unclear. (C) More detailed TGF-β signaling that promotes some of the biological effects shown in panel A. TGF-β induces Smad signaling, which represses SnoN expression and, in turn, promotes signal transducer and activator of transcription 5 (STAT5) activation. STAT5 is also activated by prolactin signaling and triggers expression of SnoN, cyclin D1 (CycD1), and β-casein. SnoN opposes the action of TGF-β signaling. CycD1 promotes the cell cycle and controls morphogenesis, and β-casein is an important milk protein expressed at terminal differentiation during lactation. (D) More detailed BMP signaling pathway that mediates some biological effects shown in panel B. BMP-4 activates BMPRIA signaling, and parathyroid hormone-related protein (PTHrP) induces expression of this BMP receptor, resulting in Smad signaling, which induces expression of the transcriptional regulator Msx2. BMP signaling also induces β-casein expression, marking terminal differentiation during the lactation phase.
Paper: TGF-β Family Signaling in Ductal Differentiation and Branching Morphogenesis. Kaoru Kahata, et al. Cold Spring Harb Perspect Biol. 2018 Mar;10(3):a031997. PMC5830900, F1
Pathway figure: Role of the TGFB family in mammary gland development and maturation
